UDP-2-N-[(3R)-3-hydroxydodecanoyl]-3-N-[(3R)-3-hydroxyhexanoyl]-alpha-3-amino-3-deoxy-D-glucosamine (cpd46199) in ModelSEED biochemistry

formula C43H76N4O19P2, charge -2, mass 1015.036; SMILES CCCCCCCCCCCCC[C@@H](O)CC(=O)N[C@H]1[C@H](O)[C@@H](CO)O[C@H](OP(=O)([O-])OP(=O)([O-])OC[C@H]2O[C@@H](n3ccc(=O)[nH]c3=O)[C@H](O)[C@@H]2O)[C@@H]1NC(=O)C[C@H](O)CCCCCCCCC; InChIKey FVUKOZHAJJGOMW-RUAJDYCTSA-L

MetaCyc CPD2B4Q-13

Formed in:
- D-3-Hydroxydodecanoyl-[acp] + UDP-3-N-[(3R)-3-hydroxyhexanoyl]-alpha-3-amino-3-deoxy-D-glucosamine <=> ACP + UDP-2-N-[(3R)-3-hydroxydodecanoyl]-3-N-[(3R)-3-hydroxyhexanoyl]-alpha-3-amino-3-deoxy-D-glucosamine (rxn57686)
Consumed in:
- H2O + UDP-2-N-[(3R)-3-hydroxydodecanoyl]-3-N-[(3R)-3-hydroxyhexanoyl]-alpha-3-amino-3-deoxy-D-glucosamine => 2 H+ + UMP + lipid X (Brucella) (rxn57202)
- UDP-2-N-[(3R)-3-hydroxydodecanoyl]-3-N-[(3R)-3-hydroxyhexanoyl]-alpha-3-amino-3-deoxy-D-glucosamine + lipid X (Brucella) <=> UDP + H+ + dephospho-lipid IVA (Brucella) (rxn59109)